SCNM1: innate immunity interactions
Curated in InnateDB. Organism: Homo sapiens.

AES interacts with SCNM1 (physical association). two hybrid, PMID 25416956